Organism: Homo sapiens
Source: Lambert2018, tfcat annot

Members (30):
ARID2, ASCC1, CCNT2, CITED4, CTNNB1, DAXX, EP300, HCFC1, HDAC1, HDAC4, HDAC6, HDAC8, LPP, MEIS1, MRTFB, NCOA2, NCOA3, NCOA4, NCOA5, NCOA7, NFATC4, NR2E3, PPARGC1B, RNF2, RRN3, SMARCA2, SUV39H1, UBP1, UTF1, VGLL2

Category: Co-activation;TF Binding: TF co-factor binding;TF Gene